ATP + CMP = ADP + CDP ( Pyrimidine Nucleotides and Nucleosides metabolism )

Organism: Homo sapiens
Source: INOH (Pathway Commons 12) MI0031355

Steps:

Reaction 1: Phosphorylation
Reaction: ADP + CDP <=> ATP + CMP
Location: cell
Catalyst: UMP-CMPK (CMPK1)
Where:
  CMP = cytidine 5'-monophosphate
Follows, from another pathway: ATP + CDP = ADP + CTP ( Pyrimidine Nucleotides and Nucleosides metabolism )

Participating genes (1): CMPK1